A pathway curated in 202 organisms.

Members:
- Arginine regulator, 12 proteins
- Carbamate kinase (EC 2.7.2.2), 4 proteins: hydrogencarbonate + NH4(+) + ATP = carbamoyl phosphate + ADP + H2O + H(+)
- Arginine repressor, 2 proteins

Sub-pathway: carbamoyl phosphate from L-arginine
Step 1 of 2:
- Arginine deiminase (EC 3.5.3.6), 143 proteins: L-arginine + H2O = L-citrulline + NH4(+)
- Arginine deiminase 1 (EC 3.5.3.6), 2 proteins: L-arginine + H2O = L-citrulline + NH4(+)
- Arginine deiminase 2 (EC 3.5.3.6), 2 proteins: L-arginine + H2O = L-citrulline + NH4(+)
- Putative arginine deiminase (EC 3.5.3.6), 1 protein: L-arginine + H2O = L-citrulline + NH4(+)
Step 2 of 2:
- Ornithine carbamoyltransferase (EC 2.1.3.3), 64 proteins: carbamoyl phosphate + L-ornithine = L-citrulline + phosphate + H(+)
- Ornithine carbamoyltransferase, catabolic (EC 2.1.3.3), 57 proteins: carbamoyl phosphate + L-ornithine = L-citrulline + phosphate + H(+)
- Ornithine carbamoyltransferase 1, catabolic (EC 2.1.3.3), 3 proteins: carbamoyl phosphate + L-ornithine = L-citrulline + phosphate + H(+)
- Ornithine carbamoyltransferase 2, catabolic (EC 2.1.3.3), 3 proteins: carbamoyl phosphate + L-ornithine = L-citrulline + phosphate + H(+)

Pathway: L-arginine degradation via ADI pathway (amino-acid degradation).
